reduced [2Fe-2S]-[putidaredoxin] (cpd42645) in ModelSEED biochemistry

Consumed in:
- O2 + 2 H+ + D-Camphor + 2 reduced [2Fe-2S]-[putidaredoxin] <=> H2O + (+)-exo-5-Hydroxycamphor + 2 oxidized [2Fe-2S]-[putidaredoxin] (rxn48840)
- O2 + 2 H+ + D-Camphor + 2 reduced [2Fe-2S]-[putidaredoxin] <=> H2O + (+)-6-endo-hydroxycamphor + 2 oxidized [2Fe-2S]-[putidaredoxin] (rxn50136)
- NAD + H+ + 2 reduced [2Fe-2S]-[putidaredoxin] <=> NADH + 2 oxidized [2Fe-2S]-[putidaredoxin] (rxn50137)